placental growth factor (PGF)
Organism: Homo sapiens

Receptors in cell-cell communication lists:
FLT1 (Vascular endothelial growth factor receptor 1): listed by Kirouac 2010